Text mining of the figure suggests these Homo sapiens genes: BBC3, TP53, BAX

Caption: Increased free radicals trigger DNA damage response and/or oxidative stress that may elicit p53-dependent apoptotic pathway. p53 mobilizes the pro-apoptotic protein Bax through the transcriptional activation of BH3 domain in proteins such as PUMA that may elevates Drp1 levels, ultimately leading to mitochondrial fragmentation. MicroRNAs, MiR30 and miR499 reduce mitochondrial fission activity by suppressing the expression of p53 and Drp1 and enhance neuronal survival.
Paper: Multiple Faces of Dynamin-related Protein 1 and Its Role in Alzheimer’s Disease Pathogenesis. Ramesh Kandimalla, et al. Biochim Biophys Acta. ;1862(4):814-828. PMC5343673, F8
Pathway figure: Multiple Faces of Dynamin-related Protein 1 and Its Role in Alzheimer’s Disease Pathogenesis
